20-hydroxy-fusarin (cpd34764) in ModelSEED biochemistry

formula C22H29NO6, charge 0, mass 403.474; SMILES C/C=C(\C=C(C)\C=C(C)\C=C\C=C(/C)C(=O)[C@]12O[C@H]1[C@@](O)(CCO)NC2=O)CO; InChIKey ASBKGJSDHSLXIL-AYKBXPPYSA-N

MetaCyc CPD-18056

Formed in:
- NADPH + O2 + H+ + 20-hydroxy-13-14 epoxy-prefusarin => H2O + NADP + 20-hydroxy-fusarin (rxn43952)
Consumed in:
- 20-hydroxy-fusarin => carboxy-fusarin C (rxn42129)